Reaction: ATP + Coenzyme A + 3-Bromopropanoic acid <-> Diphosphate + AMP + 3-Bromopropanoyl-CoA (SABIO-RK)
MetaNetX Reaction: MNXR133839

Saccharomyces cerevisiae: acetate---CoA ligase (EC 6.2.1.1), ACS1 (Q01574), ACS2 (P52910). Source: Substrate specificity of acetyl coenzyme A synthetase (PMID 2884217).
  - 3-Bromopropanoic acid + Coenzyme A + ATP => Diphosphate + AMP + 3-Bromopropanoyl-CoA